Reaction: alpha-maltoheptaose (MNXM1104130) [side 1] + H(+) (MNXM1) [side 1] + ADP (MNXM40333) [side 1] + phosphate (MNXM9) [side 1] = alpha-maltoheptaose (MNXM1104130) [side 2] + ATP (MNXM3) [side 1] + H2O (WATER) [side 1]
Mass and charge balanced. Transport between compartments.

The same reaction in each source database:
- BiGG: ADP C10H12N5O10P2 [cytosol] + H+ [cytosol] + Maltoheptaose [cytosol] + Phosphate [cytosol] = ATP C10H12N5O13P3 [cytosol] + H2O H2O [cytosol] + Maltoheptaose [extracellular]
- ModelSEED: H2O [inside] + ATP [inside] + Maltoheptaose [outside] = ADP [inside] + Phosphate [inside] + H+ [inside] + Maltoheptaose [inside]

Names: ATP phosphohydrolase (disaccharide-importing); 3.6.3.18-RXN.ce.metaexp.CPD0-1133_CPD0-1133; maltoheptaose transport via ABC system; oligosaccharide-transporting ATPase
EC numbers: 3.6.3.18 (Transferred entry: 7.5.2.2)
Source identifiers: BiGG MALTHPabc, ModelSEED rxn10833
MetaNetX MNXR145505
